BTF3P9 (Homo sapiens): relations recorded in Comparative Toxicogenomics Database

BTF3P9 is affected by cadmium atom [PMID 24376830].